microRNA: hsa-miR-4778-5p
Species: Homo sapiens
Database: miRTarBase
Content: experimentally tested microRNA to target interactions; genes are those of the organism named

Weak evidence from HITS-CLIP, PMID 19536157 (8):
PODXL, ZNF449, CALML4, ROBO4, GMPS, MYOCD, TRAT1, XRCC2

Weak evidence from HITS-CLIP, PMID 23313552 (4):
- CPS1 (carbamoyl-phosphate synthase 1)
- EPHX2 (epoxide hydrolase 2)
- LYRM7 (LYR motif containing 7)
- ZFP36L2 (ZFP36 like 2 zinc finger CCCH-type)

Weak evidence from HITS-CLIP, PMID 23706177 (1):
KCNE4

Weak evidence from HITS-CLIP, PMID 23824327 (18):
AEBP2, CCDC6, CLN8, CRK, EIF2B2, GABRA1, KDELR1, LIMD1, LSAMP, LTF, PAK6, PRR13, QTMAN, SCOC, TET1, TOMM22, ZBTB38, ZKSCAN2

Weak evidence from HITS-CLIP, PMID 27418678 (5):
EPC1, ESCO1, JAKMIP2, SKAP2, TMEM120B

Weak evidence from PAR-CLIP, PMID 20371350 (3):
BIRC5 E2F3 LMNB1

Weak evidence from PAR-CLIP, PMID 21572407 (14):
CRLF3 CSRNP3 EIF1AX ELMOD2 EMC1 FAM217B HOXA10 RAB1A RAB39B RBBP7 REL SHMT1 UPP2 ZNF260

Weak evidence from PAR-CLIP, PMID 22012620 (4):
GYPA, IL6ST, IYD, PPIC

Weak evidence from PAR-CLIP, PMID 22100165 (4):
BACE2, CADM2, THRB, ZHX3

Weak evidence from PAR-CLIP, PMID 23446348 (5):
- AKAP11 (A-kinase anchoring protein 11)
- GRAMD1B (GRAM domain containing 1B)
- HNRNPUL1 (heterogeneous nuclear ribonucleoprotein U like 1)
- KLHL36 (kelch like family member 36)
- TMEM100 (transmembrane protein 100)

Weak evidence from PAR-CLIP, PMID 23592263 (3):
BTF3L4, SOCS5, UQCRH

Weak evidence from PAR-CLIP, PMID 24398324 (1):
CNOT6

Weak evidence from PAR-CLIP, PMID 26701625 (3):
YY1 ATP6V0E1 ILF3

Weak evidence from PAR-CLIP, PMID 27292025 (3):
- NCAM2 (neural cell adhesion molecule 2)
- NEK2 (NIMA related kinase 2)
- KMT2A (lysine methyltransferase 2A)
